yaiZ
Escherichia coli K-12 MG1655, RegulonDB 14.5

Location: 399593-399805, forward strand
Promoter sequences: the transcription start is the capital letter

Genes in order:
1. yaiZ (b0380): DUF2754 domain-containing protein YaiZ

Transcription units:
- yaiZ, from promoter yaiZp, start -139 from yaiZ, sequence ctgacaggtcatttagattgtcaatatcagaatcatggtaaattgatgttgggaatattcCcgaagcgtgaatcttcgttg. Weak evidence.
